OR52R1 (olfactory receptor, family 52, subfamily R, member 1)
Signalling relations curated in SPIKE. Organism: Homo sapiens.

Member of: Olfactory receptors-F52 (family)